Reactions recorded in HMDB (Homo sapiens)

7,14,16-trihydroxy-3-(hydroxymethyl)-3,4,5,6,7,8,9,10,11,12-decahydro-1H-2-benzoxacyclotetradecin-1-one = 6-{[7,14-dihydroxy-3-(hydroxymethyl)-1-oxo-3,4,5,6,7,8,9,10,11,12-decahydro-1H-2-benzoxacyclotetradecin-16-yl]oxy}-3,4,5-trihydroxyoxane-2-carboxylic acid
7,14,16-trihydroxy-3-(hydroxymethyl)-3,4,5,6,7,8,9,10,11,12-decahydro-1H-2-benzoxacyclotetradecin-1-one = 6-{[7,16-dihydroxy-3-(hydroxymethyl)-1-oxo-3,4,5,6,7,8,9,10,11,12-decahydro-1H-2-benzoxacyclotetradecin-14-yl]oxy}-3,4,5-trihydroxyoxane-2-carboxylic acid
7,14,16-trihydroxy-3-(hydroxymethyl)-3,4,5,6,7,8,9,10,11,12-decahydro-1H-2-benzoxacyclotetradecin-1-one = [14,16-dihydroxy-3-(hydroxymethyl)-1-oxo-3,4,5,6,7,8,9,10,11,12-decahydro-1H-2-benzoxacyclotetradecin-7-yl]oxidanesulfonic acid
7,14,15,16-tetrahydroxy-3-methyl-3,4,5,6,7,8,9,10,11,12-decahydro-1H-2-benzoxacyclotetradecin-1-one = 3,4,5-trihydroxy-6-[(7,14,16-trihydroxy-3-methyl-1-oxo-3,4,5,6,7,8,9,10,11,12-decahydro-1H-2-benzoxacyclotetradecin-15-yl)oxy]oxane-2-carboxylic acid
7,14,15,16-tetrahydroxy-3-methyl-3,4,5,6,7,8,9,10,11,12-decahydro-1H-2-benzoxacyclotetradecin-1-one = 3,4,5-trihydroxy-6-[(7,14,15-trihydroxy-3-methyl-1-oxo-3,4,5,6,7,8,9,10,11,12-decahydro-1H-2-benzoxacyclotetradecin-16-yl)oxy]oxane-2-carboxylic acid
7,14,15,16-tetrahydroxy-3-methyl-3,4,5,6,7,8,9,10,11,12-decahydro-1H-2-benzoxacyclotetradecin-1-one = 3,4,5-trihydroxy-6-[(7,15,16-trihydroxy-3-methyl-1-oxo-3,4,5,6,7,8,9,10,11,12-decahydro-1H-2-benzoxacyclotetradecin-14-yl)oxy]oxane-2-carboxylic acid
7,12,14,16-tetrahydroxy-3-methyl-3,4,5,6,7,8,9,10,11,12-decahydro-1H-2-benzoxacyclotetradecin-1-one = 3,4,5-trihydroxy-6-[(7,12,14-trihydroxy-3-methyl-1-oxo-3,4,5,6,7,8,9,10,11,12-decahydro-1H-2-benzoxacyclotetradecin-16-yl)oxy]oxane-2-carboxylic acid
7,12,14,16-tetrahydroxy-3-methyl-3,4,5,6,7,8,9,10,11,12-decahydro-1H-2-benzoxacyclotetradecin-1-one = 3,4,5-trihydroxy-6-[(7,12,16-trihydroxy-3-methyl-1-oxo-3,4,5,6,7,8,9,10,11,12-decahydro-1H-2-benzoxacyclotetradecin-14-yl)oxy]oxane-2-carboxylic acid
3,4,5,12,13,21,22,23-octahydroxy-8,18-dioxo-9,14,17-trioxatetracyclo[17.4.0.0²,⁷.0¹⁰,¹⁵]tricosa-1(23),2,4,6,19,21-hexaen-11-yl 3,4,5-trihydroxybenzoate = 3,4,5,11,12,13,21,22,23-nonahydroxy-9,14,17-trioxatetracyclo[17.4.0.0²,⁷.0¹⁰,¹⁵]tricosa-1(23),2,4,6,19,21-hexaene-8,18-dione
4-{[3,4,5-trihydroxy-6-(hydroxymethyl)oxan-2-yl]oxy}-2-(3,4,5-trihydroxyphenyl)-3,4-dihydro-2H-1-benzopyran-3,5,7-triol = 6-[2,3-dihydroxy-5-(3,5,7-trihydroxy-4-{[3,4,5-trihydroxy-6-(hydroxymethyl)oxan-2-yl]oxy}-3,4-dihydro-2H-1-benzopyran-2-yl)phenoxy]-3,4,5-trihydroxyoxane-2-carboxylic acid
4-{[3,4,5-trihydroxy-6-(hydroxymethyl)oxan-2-yl]oxy}-2-(3,4,5-trihydroxyphenyl)-3,4-dihydro-2H-1-benzopyran-3,5,7-triol = 6-[2,6-dihydroxy-4-(3,5,7-trihydroxy-4-{[3,4,5-trihydroxy-6-(hydroxymethyl)oxan-2-yl]oxy}-3,4-dihydro-2H-1-benzopyran-2-yl)phenoxy]-3,4,5-trihydroxyoxane-2-carboxylic acid
4-{[3,4,5-trihydroxy-6-(hydroxymethyl)oxan-2-yl]oxy}-2-(3,4,5-trihydroxyphenyl)-3,4-dihydro-2H-1-benzopyran-3,5,7-triol = 6-[(3,7-dihydroxy-4-{[3,4,5-trihydroxy-6-(hydroxymethyl)oxan-2-yl]oxy}-2-(3,4,5-trihydroxyphenyl)-3,4-dihydro-2H-1-benzopyran-5-yl)oxy]-3,4,5-trihydroxyoxane-2-carboxylic acid
4-{[3,4,5-trihydroxy-6-(hydroxymethyl)oxan-2-yl]oxy}-2-(3,4,5-trihydroxyphenyl)-3,4-dihydro-2H-1-benzopyran-3,5,7-triol = 6-[(3,5-dihydroxy-4-{[3,4,5-trihydroxy-6-(hydroxymethyl)oxan-2-yl]oxy}-2-(3,4,5-trihydroxyphenyl)-3,4-dihydro-2H-1-benzopyran-7-yl)oxy]-3,4,5-trihydroxyoxane-2-carboxylic acid
4-{[3,4,5-trihydroxy-6-(hydroxymethyl)oxan-2-yl]oxy}-2-(3,4,5-trihydroxyphenyl)-3,4-dihydro-2H-1-benzopyran-3,5,7-triol = [2,6-dihydroxy-4-(3,5,7-trihydroxy-4-{[3,4,5-trihydroxy-6-(hydroxymethyl)oxan-2-yl]oxy}-3,4-dihydro-2H-1-benzopyran-2-yl)phenyl]oxidanesulfonic acid
4-{[3,4,5-trihydroxy-6-(hydroxymethyl)oxan-2-yl]oxy}-2-(3,4,5-trihydroxyphenyl)-3,4-dihydro-2H-1-benzopyran-3,5,7-triol = (5,7-dihydroxy-4-{[3,4,5-trihydroxy-6-(hydroxymethyl)oxan-2-yl]oxy}-2-(3,4,5-trihydroxyphenyl)-3,4-dihydro-2H-1-benzopyran-3-yl)oxidanesulfonic acid
2-{[5,7-dihydroxy-2-(4-hydroxyphenyl)-4-oxo-4H-chromen-3-yl]oxy}-4,5-dihydroxy-6-methyloxan-3-yl (2E)-3-(4-hydroxyphenyl)prop-2-enoate = 5,7-dihydroxy-2-(4-hydroxyphenyl)-3-[(3,4,5-trihydroxy-6-methyloxan-2-yl)oxy]-4H-chromen-4-one
3,5-dihydroxy-2-(4-hydroxyphenyl)-7-{[3,4,5-trihydroxy-6-(hydroxymethyl)oxan-2-yl]oxy}-4H-chromen-4-one = 6-[4-(3,5-dihydroxy-4-oxo-7-{[3,4,5-trihydroxy-6-(hydroxymethyl)oxan-2-yl]oxy}-4H-chromen-2-yl)phenoxy]-3,4,5-trihydroxyoxane-2-carboxylic acid
3,5-dihydroxy-2-(4-hydroxyphenyl)-7-{[3,4,5-trihydroxy-6-(hydroxymethyl)oxan-2-yl]oxy}-4H-chromen-4-one = 3,4,5-trihydroxy-6-{[5-hydroxy-2-(4-hydroxyphenyl)-4-oxo-7-{[3,4,5-trihydroxy-6-(hydroxymethyl)oxan-2-yl]oxy}-4H-chromen-3-yl]oxy}oxane-2-carboxylic acid
3,5-dihydroxy-2-(4-hydroxyphenyl)-7-{[3,4,5-trihydroxy-6-(hydroxymethyl)oxan-2-yl]oxy}-4H-chromen-4-one = 3,4,5-trihydroxy-6-{[3-hydroxy-2-(4-hydroxyphenyl)-4-oxo-7-{[3,4,5-trihydroxy-6-(hydroxymethyl)oxan-2-yl]oxy}-4H-chromen-5-yl]oxy}oxane-2-carboxylic acid
ent-Epiafzelechin(2a->7,4a->8)epiafzelechin 3-(4-hydroxybenzoic acid) = 3,4,5-trihydroxy-6-{[6,17,19-trihydroxy-21-(4-hydroxybenzoyloxy)-5,13-bis(4-hydroxyphenyl)-4,12,14-trioxapentacyclo[11.7.1.0²,¹¹.0³,⁸.0¹⁵,²⁰]henicosa-2(11),3(8),9,15,17,19-hexaen-9-yl]oxy}oxane-2-carboxylic acid
ent-Epiafzelechin(2a->7,4a->8)epiafzelechin 3-(4-hydroxybenzoic acid) = 3,4,5-trihydroxy-6-{4-[6,9,17,19-tetrahydroxy-21-(4-hydroxybenzoyloxy)-5-(4-hydroxyphenyl)-4,12,14-trioxapentacyclo[11.7.1.0²,¹¹.0³,⁸.0¹⁵,²⁰]henicosa-2(11),3(8),9,15,17,19-hexaen-13-yl]phenoxy}oxane-2-carboxylic acid
ent-Epiafzelechin(2a->7,4a->8)epiafzelechin 3-(4-hydroxybenzoic acid) = 3,4,5-trihydroxy-6-{[6,9,19-trihydroxy-21-(4-hydroxybenzoyloxy)-5,13-bis(4-hydroxyphenyl)-4,12,14-trioxapentacyclo[11.7.1.0²,¹¹.0³,⁸.0¹⁵,²⁰]henicosa-2(11),3(8),9,15,17,19-hexaen-17-yl]oxy}oxane-2-carboxylic acid
ent-Epiafzelechin(2a->7,4a->8)epiafzelechin 3-(4-hydroxybenzoic acid) = 3,4,5-trihydroxy-6-{[6,9,17-trihydroxy-21-(4-hydroxybenzoyloxy)-5,13-bis(4-hydroxyphenyl)-4,12,14-trioxapentacyclo[11.7.1.0²,¹¹.0³,⁸.0¹⁵,²⁰]henicosa-2(11),3(8),9,15,17,19-hexaen-19-yl]oxy}oxane-2-carboxylic acid
ent-Epiafzelechin(2a->7,4a->8)epiafzelechin 3-(4-hydroxybenzoic acid) = 3,4,5-trihydroxy-6-[4-({[6,9,17,19-tetrahydroxy-5,13-bis(4-hydroxyphenyl)-4,12,14-trioxapentacyclo[11.7.1.0²,¹¹.0³,⁸.0¹⁵,²⁰]henicosa-2(11),3(8),9,15,17,19-hexaen-21-yl]oxy}carbonyl)phenoxy]oxane-2-carboxylic acid
ent-Epiafzelechin(2a->7,4a->8)epiafzelechin 3-(4-hydroxybenzoic acid) = 3,4,5-trihydroxy-6-{4-[6,9,17,19-tetrahydroxy-21-(4-hydroxybenzoyloxy)-13-(4-hydroxyphenyl)-4,12,14-trioxapentacyclo[11.7.1.0²,¹¹.0³,⁸.0¹⁵,²⁰]henicosa-2(11),3(8),9,15,17,19-hexaen-5-yl]phenoxy}oxane-2-carboxylic acid
ent-Epiafzelechin(2a->7,4a->8)epiafzelechin 3-(4-hydroxybenzoic acid) = {4-[6,9,17,19-tetrahydroxy-21-(4-hydroxybenzoyloxy)-5-(4-hydroxyphenyl)-4,12,14-trioxapentacyclo[11.7.1.0²,¹¹.0³,⁸.0¹⁵,²⁰]henicosa-2(11),3(8),9,15,17,19-hexaen-13-yl]phenyl}oxidanesulfonic acid
ent-Epiafzelechin(2a->7,4a->8)epiafzelechin 3-(4-hydroxybenzoic acid) = [4-({[6,9,17,19-tetrahydroxy-5,13-bis(4-hydroxyphenyl)-4,12,14-trioxapentacyclo[11.7.1.0²,¹¹.0³,⁸.0¹⁵,²⁰]henicosa-2(11),3(8),9,15,17,19-hexaen-21-yl]oxy}carbonyl)phenyl]oxidanesulfonic acid
ent-Epiafzelechin(2a->7,4a->8)epiafzelechin 3-(4-hydroxybenzoic acid) = {4-[6,9,17,19-tetrahydroxy-21-(4-hydroxybenzoyloxy)-13-(4-hydroxyphenyl)-4,12,14-trioxapentacyclo[11.7.1.0²,¹¹.0³,⁸.0¹⁵,²⁰]henicosa-2(11),3(8),9,15,17,19-hexaen-5-yl]phenyl}oxidanesulfonic acid
ent-Epiafzelechin(2a->7,4a->8)epiafzelechin 3-(4-hydroxybenzoic acid) = [9,17,19-trihydroxy-21-(4-hydroxybenzoyloxy)-5,13-bis(4-hydroxyphenyl)-4,12,14-trioxapentacyclo[11.7.1.0²,¹¹.0³,⁸.0¹⁵,²⁰]henicosa-2(11),3(8),9,15,17,19-hexaen-6-yl]oxidanesulfonic acid
(2S,2''S,3S,3''R,4S)-3,4',5,7-Tetrahydroxyflavan(2->7,4->8)-3,4',5,7-tetrahydroxyflavan = 3,4,5-trihydroxy-6-{[6,17,19,21-tetrahydroxy-5,13-bis(4-hydroxyphenyl)-4,12,14-trioxapentacyclo[11.7.1.0²,¹¹.0³,⁸.0¹⁵,²⁰]henicosa-2(11),3(8),9,15,17,19-hexaen-9-yl]oxy}oxane-2-carboxylic acid
(2S,2''S,3S,3''R,4S)-3,4',5,7-Tetrahydroxyflavan(2->7,4->8)-3,4',5,7-tetrahydroxyflavan = 3,4,5-trihydroxy-6-{4-[6,9,17,19,21-pentahydroxy-5-(4-hydroxyphenyl)-4,12,14-trioxapentacyclo[11.7.1.0²,¹¹.0³,⁸.0¹⁵,²⁰]henicosa-2(11),3(8),9,15,17,19-hexaen-13-yl]phenoxy}oxane-2-carboxylic acid
(2S,2''S,3S,3''R,4S)-3,4',5,7-Tetrahydroxyflavan(2->7,4->8)-3,4',5,7-tetrahydroxyflavan = 3,4,5-trihydroxy-6-{[6,9,19,21-tetrahydroxy-5,13-bis(4-hydroxyphenyl)-4,12,14-trioxapentacyclo[11.7.1.0²,¹¹.0³,⁸.0¹⁵,²⁰]henicosa-2(11),3(8),9,15,17,19-hexaen-17-yl]oxy}oxane-2-carboxylic acid
(2S,2''S,3S,3''R,4S)-3,4',5,7-Tetrahydroxyflavan(2->7,4->8)-3,4',5,7-tetrahydroxyflavan = 3,4,5-trihydroxy-6-{[6,9,17,21-tetrahydroxy-5,13-bis(4-hydroxyphenyl)-4,12,14-trioxapentacyclo[11.7.1.0²,¹¹.0³,⁸.0¹⁵,²⁰]henicosa-2(11),3(8),9,15,17,19-hexaen-19-yl]oxy}oxane-2-carboxylic acid
(2S,2''S,3S,3''R,4S)-3,4',5,7-Tetrahydroxyflavan(2->7,4->8)-3,4',5,7-tetrahydroxyflavan = 3,4,5-trihydroxy-6-{4-[6,9,17,19,21-pentahydroxy-13-(4-hydroxyphenyl)-4,12,14-trioxapentacyclo[11.7.1.0²,¹¹.0³,⁸.0¹⁵,²⁰]henicosa-2(11),3(8),9,15,17,19-hexaen-5-yl]phenoxy}oxane-2-carboxylic acid
(2S,2''S,3S,3''R,4S)-3,4',5,7-Tetrahydroxyflavan(2->7,4->8)-3,4',5,7-tetrahydroxyflavan = {4-[6,9,17,19,21-pentahydroxy-5-(4-hydroxyphenyl)-4,12,14-trioxapentacyclo[11.7.1.0²,¹¹.0³,⁸.0¹⁵,²⁰]henicosa-2(11),3(8),9,15,17,19-hexaen-13-yl]phenyl}oxidanesulfonic acid
(2S,2''S,3S,3''R,4S)-3,4',5,7-Tetrahydroxyflavan(2->7,4->8)-3,4',5,7-tetrahydroxyflavan = {4-[6,9,17,19,21-pentahydroxy-13-(4-hydroxyphenyl)-4,12,14-trioxapentacyclo[11.7.1.0²,¹¹.0³,⁸.0¹⁵,²⁰]henicosa-2(11),3(8),9,15,17,19-hexaen-5-yl]phenyl}oxidanesulfonic acid
(2S,2''S,3S,3''R,4S)-3,4',5,7-Tetrahydroxyflavan(2->7,4->8)-3,4',5,7-tetrahydroxyflavan = [6,9,17,19-tetrahydroxy-5,13-bis(4-hydroxyphenyl)-4,12,14-trioxapentacyclo[11.7.1.0²,¹¹.0³,⁸.0¹⁵,²⁰]henicosa-2(11),3(8),9,15,17,19-hexaen-21-yl]oxidanesulfonic acid
(2S,2''S,3S,3''R,4S)-3,4',5,7-Tetrahydroxyflavan(2->7,4->8)-3,4',5,7-tetrahydroxyflavan = [9,17,19,21-tetrahydroxy-5,13-bis(4-hydroxyphenyl)-4,12,14-trioxapentacyclo[11.7.1.0²,¹¹.0³,⁸.0¹⁵,²⁰]henicosa-2(11),3(8),9,15,17,19-hexaen-6-yl]oxidanesulfonic acid
5,13-bis(4-hydroxyphenyl)-4,12,14-trioxapentacyclo[11.7.1.0²,¹¹.0³,⁸.0¹⁵,²⁰]henicosa-2(11),3(8),9,15(20),16,18-hexaene-6,9,17,18,19,21-hexol = 3,4,5-trihydroxy-6-{[6,9,17,19,21-pentahydroxy-5,13-bis(4-hydroxyphenyl)-4,12,14-trioxapentacyclo[11.7.1.0²,¹¹.0³,⁸.0¹⁵,²⁰]henicosa-2(11),3(8),9,15(20),16,18-hexaen-18-yl]oxy}oxane-2-carboxylic acid
5,13-bis(4-hydroxyphenyl)-4,12,14-trioxapentacyclo[11.7.1.0²,¹¹.0³,⁸.0¹⁵,²⁰]henicosa-2(11),3(8),9,15(20),16,18-hexaene-6,9,17,18,19,21-hexol = 3,4,5-trihydroxy-6-{[6,17,18,19,21-pentahydroxy-5,13-bis(4-hydroxyphenyl)-4,12,14-trioxapentacyclo[11.7.1.0²,¹¹.0³,⁸.0¹⁵,²⁰]henicosa-2(11),3(8),9,15(20),16,18-hexaen-9-yl]oxy}oxane-2-carboxylic acid
5,13-bis(4-hydroxyphenyl)-4,12,14-trioxapentacyclo[11.7.1.0²,¹¹.0³,⁸.0¹⁵,²⁰]henicosa-2(11),3(8),9,15(20),16,18-hexaene-6,9,17,18,19,21-hexol = 6-{4-[6,9,17,18,19,21-hexahydroxy-5-(4-hydroxyphenyl)-4,12,14-trioxapentacyclo[11.7.1.0²,¹¹.0³,⁸.0¹⁵,²⁰]henicosa-2(11),3(8),9,15(20),16,18-hexaen-13-yl]phenoxy}-3,4,5-trihydroxyoxane-2-carboxylic acid
5,13-bis(4-hydroxyphenyl)-4,12,14-trioxapentacyclo[11.7.1.0²,¹¹.0³,⁸.0¹⁵,²⁰]henicosa-2(11),3(8),9,15(20),16,18-hexaene-6,9,17,18,19,21-hexol = 3,4,5-trihydroxy-6-{[6,9,18,19,21-pentahydroxy-5,13-bis(4-hydroxyphenyl)-4,12,14-trioxapentacyclo[11.7.1.0²,¹¹.0³,⁸.0¹⁵,²⁰]henicosa-2(11),3(8),9,15,17,19-hexaen-17-yl]oxy}oxane-2-carboxylic acid
5,13-bis(4-hydroxyphenyl)-4,12,14-trioxapentacyclo[11.7.1.0²,¹¹.0³,⁸.0¹⁵,²⁰]henicosa-2(11),3(8),9,15(20),16,18-hexaene-6,9,17,18,19,21-hexol = 3,4,5-trihydroxy-6-{[6,9,17,18,21-pentahydroxy-5,13-bis(4-hydroxyphenyl)-4,12,14-trioxapentacyclo[11.7.1.0²,¹¹.0³,⁸.0¹⁵,²⁰]henicosa-2(11),3(8),9,15(20),16,18-hexaen-19-yl]oxy}oxane-2-carboxylic acid
5,13-bis(4-hydroxyphenyl)-4,12,14-trioxapentacyclo[11.7.1.0²,¹¹.0³,⁸.0¹⁵,²⁰]henicosa-2(11),3(8),9,15(20),16,18-hexaene-6,9,17,18,19,21-hexol = 6-{4-[6,9,17,18,19,21-hexahydroxy-13-(4-hydroxyphenyl)-4,12,14-trioxapentacyclo[11.7.1.0²,¹¹.0³,⁸.0¹⁵,²⁰]henicosa-2(11),3(8),9,15(20),16,18-hexaen-5-yl]phenoxy}-3,4,5-trihydroxyoxane-2-carboxylic acid
5,13-bis(4-hydroxyphenyl)-4,12,14-trioxapentacyclo[11.7.1.0²,¹¹.0³,⁸.0¹⁵,²⁰]henicosa-2(11),3(8),9,15(20),16,18-hexaene-6,9,17,18,19,21-hexol = {4-[6,9,17,18,19,21-hexahydroxy-5-(4-hydroxyphenyl)-4,12,14-trioxapentacyclo[11.7.1.0²,¹¹.0³,⁸.0¹⁵,²⁰]henicosa-2(11),3(8),9,15(20),16,18-hexaen-13-yl]phenyl}oxidanesulfonic acid
5,13-bis(4-hydroxyphenyl)-4,12,14-trioxapentacyclo[11.7.1.0²,¹¹.0³,⁸.0¹⁵,²⁰]henicosa-2(11),3(8),9,15(20),16,18-hexaene-6,9,17,18,19,21-hexol = {4-[6,9,17,18,19,21-hexahydroxy-13-(4-hydroxyphenyl)-4,12,14-trioxapentacyclo[11.7.1.0²,¹¹.0³,⁸.0¹⁵,²⁰]henicosa-2(11),3(8),9,15(20),16,18-hexaen-5-yl]phenyl}oxidanesulfonic acid
5,13-bis(4-hydroxyphenyl)-4,12,14-trioxapentacyclo[11.7.1.0²,¹¹.0³,⁸.0¹⁵,²⁰]henicosa-2(11),3(8),9,15(20),16,18-hexaene-6,9,17,18,19,21-hexol = [6,9,17,18,19-pentahydroxy-5,13-bis(4-hydroxyphenyl)-4,12,14-trioxapentacyclo[11.7.1.0²,¹¹.0³,⁸.0¹⁵,²⁰]henicosa-2(11),3(8),9,15(20),16,18-hexaen-21-yl]oxidanesulfonic acid
5,13-bis(4-hydroxyphenyl)-4,12,14-trioxapentacyclo[11.7.1.0²,¹¹.0³,⁸.0¹⁵,²⁰]henicosa-2(11),3(8),9,15(20),16,18-hexaene-6,9,17,18,19,21-hexol = [9,17,18,19,21-pentahydroxy-5,13-bis(4-hydroxyphenyl)-4,12,14-trioxapentacyclo[11.7.1.0²,¹¹.0³,⁸.0¹⁵,²⁰]henicosa-2(11),3(8),9,15(20),16,18-hexaen-6-yl]oxidanesulfonic acid
13-(3,4-dihydroxyphenyl)-5-(4-hydroxyphenyl)-4,12,14-trioxapentacyclo[11.7.1.0²,¹¹.0³,⁸.0¹⁵,²⁰]henicosa-2(11),3(8),9,15,17,19-hexaene-6,9,17,19,21-pentol = 3,4,5-trihydroxy-6-{2-hydroxy-5-[6,9,17,19,21-pentahydroxy-5-(4-hydroxyphenyl)-4,12,14-trioxapentacyclo[11.7.1.0²,¹¹.0³,⁸.0¹⁵,²⁰]henicosa-2(11),3(8),9,15,17,19-hexaen-13-yl]phenoxy}oxane-2-carboxylic acid
13-(3,4-dihydroxyphenyl)-5-(4-hydroxyphenyl)-4,12,14-trioxapentacyclo[11.7.1.0²,¹¹.0³,⁸.0¹⁵,²⁰]henicosa-2(11),3(8),9,15,17,19-hexaene-6,9,17,19,21-pentol = 6-{[13-(3,4-dihydroxyphenyl)-6,17,19,21-tetrahydroxy-5-(4-hydroxyphenyl)-4,12,14-trioxapentacyclo[11.7.1.0²,¹¹.0³,⁸.0¹⁵,²⁰]henicosa-2(11),3(8),9,15,17,19-hexaen-9-yl]oxy}-3,4,5-trihydroxyoxane-2-carboxylic acid
13-(3,4-dihydroxyphenyl)-5-(4-hydroxyphenyl)-4,12,14-trioxapentacyclo[11.7.1.0²,¹¹.0³,⁸.0¹⁵,²⁰]henicosa-2(11),3(8),9,15,17,19-hexaene-6,9,17,19,21-pentol = 3,4,5-trihydroxy-6-{2-hydroxy-4-[6,9,17,19,21-pentahydroxy-5-(4-hydroxyphenyl)-4,12,14-trioxapentacyclo[11.7.1.0²,¹¹.0³,⁸.0¹⁵,²⁰]henicosa-2(11),3(8),9,15,17,19-hexaen-13-yl]phenoxy}oxane-2-carboxylic acid
13-(3,4-dihydroxyphenyl)-5-(4-hydroxyphenyl)-4,12,14-trioxapentacyclo[11.7.1.0²,¹¹.0³,⁸.0¹⁵,²⁰]henicosa-2(11),3(8),9,15,17,19-hexaene-6,9,17,19,21-pentol = 6-{[13-(3,4-dihydroxyphenyl)-6,9,19,21-tetrahydroxy-5-(4-hydroxyphenyl)-4,12,14-trioxapentacyclo[11.7.1.0²,¹¹.0³,⁸.0¹⁵,²⁰]henicosa-2(11),3(8),9,15,17,19-hexaen-17-yl]oxy}-3,4,5-trihydroxyoxane-2-carboxylic acid
13-(3,4-dihydroxyphenyl)-5-(4-hydroxyphenyl)-4,12,14-trioxapentacyclo[11.7.1.0²,¹¹.0³,⁸.0¹⁵,²⁰]henicosa-2(11),3(8),9,15,17,19-hexaene-6,9,17,19,21-pentol = 6-{[13-(3,4-dihydroxyphenyl)-6,9,17,21-tetrahydroxy-5-(4-hydroxyphenyl)-4,12,14-trioxapentacyclo[11.7.1.0²,¹¹.0³,⁸.0¹⁵,²⁰]henicosa-2(11),3(8),9,15,17,19-hexaen-19-yl]oxy}-3,4,5-trihydroxyoxane-2-carboxylic acid
13-(3,4-dihydroxyphenyl)-5-(4-hydroxyphenyl)-4,12,14-trioxapentacyclo[11.7.1.0²,¹¹.0³,⁸.0¹⁵,²⁰]henicosa-2(11),3(8),9,15,17,19-hexaene-6,9,17,19,21-pentol = 6-{4-[13-(3,4-dihydroxyphenyl)-6,9,17,19,21-pentahydroxy-4,12,14-trioxapentacyclo[11.7.1.0²,¹¹.0³,⁸.0¹⁵,²⁰]henicosa-2(11),3(8),9,15,17,19-hexaen-5-yl]phenoxy}-3,4,5-trihydroxyoxane-2-carboxylic acid
13-(3,4-dihydroxyphenyl)-5-(4-hydroxyphenyl)-4,12,14-trioxapentacyclo[11.7.1.0²,¹¹.0³,⁸.0¹⁵,²⁰]henicosa-2(11),3(8),9,15,17,19-hexaene-6,9,17,19,21-pentol = {2-hydroxy-5-[6,9,17,19,21-pentahydroxy-5-(4-hydroxyphenyl)-4,12,14-trioxapentacyclo[11.7.1.0²,¹¹.0³,⁸.0¹⁵,²⁰]henicosa-2(11),3(8),9,15,17,19-hexaen-13-yl]phenyl}oxidanesulfonic acid
13-(3,4-dihydroxyphenyl)-5-(4-hydroxyphenyl)-4,12,14-trioxapentacyclo[11.7.1.0²,¹¹.0³,⁸.0¹⁵,²⁰]henicosa-2(11),3(8),9,15,17,19-hexaene-6,9,17,19,21-pentol = [13-(3,4-dihydroxyphenyl)-6,9,17,19-tetrahydroxy-5-(4-hydroxyphenyl)-4,12,14-trioxapentacyclo[11.7.1.0²,¹¹.0³,⁸.0¹⁵,²⁰]henicosa-2(11),3(8),9,15,17,19-hexaen-21-yl]oxidanesulfonic acid
13-(3,4-dihydroxyphenyl)-5-(4-hydroxyphenyl)-4,12,14-trioxapentacyclo[11.7.1.0²,¹¹.0³,⁸.0¹⁵,²⁰]henicosa-2(11),3(8),9,15,17,19-hexaene-6,9,17,19,21-pentol = [13-(3,4-dihydroxyphenyl)-9,17,19,21-tetrahydroxy-5-(4-hydroxyphenyl)-4,12,14-trioxapentacyclo[11.7.1.0²,¹¹.0³,⁸.0¹⁵,²⁰]henicosa-2(11),3(8),9,15,17,19-hexaen-6-yl]oxidanesulfonic acid
13-(3,4-dihydroxyphenyl)-5-(4-hydroxyphenyl)-4,12,14-trioxapentacyclo[11.7.1.0²,¹¹.0³,⁸.0¹⁵,²⁰]henicosa-2(11),3(8),9,15,17,19-hexaene-6,9,17,19,21-pentol = 13-(4-hydroxy-3-methoxyphenyl)-5-(4-hydroxyphenyl)-4,12,14-trioxapentacyclo[11.7.1.0²,¹¹.0³,⁸.0¹⁵,²⁰]henicosa-2(11),3(8),9,15,17,19-hexaene-6,9,17,19,21-pentol
Prunus inhibitor b = 6-{[5-(3,4-dihydroxyphenyl)-6,17,19,21-tetrahydroxy-13-(4-hydroxyphenyl)-4,12,14-trioxapentacyclo[11.7.1.0²,¹¹.0³,⁸.0¹⁵,²⁰]henicosa-2(11),3(8),9,15,17,19-hexaen-9-yl]oxy}-3,4,5-trihydroxyoxane-2-carboxylic acid
Prunus inhibitor b = 6-{[5-(3,4-dihydroxyphenyl)-6,9,19,21-tetrahydroxy-13-(4-hydroxyphenyl)-4,12,14-trioxapentacyclo[11.7.1.0²,¹¹.0³,⁸.0¹⁵,²⁰]henicosa-2(11),3(8),9,15,17,19-hexaen-17-yl]oxy}-3,4,5-trihydroxyoxane-2-carboxylic acid